# RAFFAELE_EXP.1_2-4H_MYB30OX/WT_UP

Organism: Arabidopsis thaliana
Source: PlantGSEA

Significantly induced-regulated in 2-4h / Exp. 1 upon inoculated MYB30ox compared to inoculated wild-type (Table S1 PubmedID:18326828)

Genes (150):
AT4G30470 AT5G26220 AT1G43910 NADP-ME2 NAC053 AOC3 DHNAT1 DHS1 PCR2 ALDH2C4 AT1G57630 PBP1 AT4G39670 AT1G04770 G6PD6 NIMIN1 AT3G51450 EXL4 AT1G76600 CYP71A13 AT2G04400 AT3G22600 AT4G25030 TAT3 AT4G21865
AT1G05340 WRKY54 AT2G17500 UGT73B5 GRX480 ACR7 CHI Hsp70-2 AT5G52810 AT5G25260 AtIPCS2 CCR2 SIP1A CYP81D8 ABCG40 AT1G13470 PER4 AT4G28400 AT5G55620 SOT16 WAKL10 AT1G13340 CER3 OPR3 SPX1
AT3G09010 PR5 AT3G09410 AT5G52760 AT1G51920 GSTU4 GLR2.5 CRK7 CAD9 SBT3.5 MSRB9 AT1G67800 AT2G16900 RHL41 LOX2 AT4G03450 AT2G18690 AT5G67340 AT5G39670 AT1G22410 CER2 CYP710A1 AT3G02840 AT2G43320 AT5G08240
AAC2 ABCB21 CIPK8 AT2G41380 GSTU11 APR3 AT3G55840 AT1G78210 AT5G38710 LHT7 HEMA2 AT4G26910 CDPK1 AT3G54150 KCS20 AT4G25900 AT4G35320 AT3G04640 AT3G47480 PAD3 EDS5 RING1 HLECRK AT1G76360 CRK36
AT1G77840 AT5G10760 MSS3 AT3G03990 FMO1 LACS3 AT5G03610 LOX4 ATSDI1 CRK13 AT5G35735 MSRB7 AT1G56060 KCS1 YLS5 SBT3.3 WRKY46 AT5G47730 AT4G11170 SARD1 BAP1 AT3G18250 ADT5 EDS16 UCP5
ABCA7 ARGAH2 GPT2 GBF6 TRP1 AIR12 DLAH PAD4 AT5G38900 BIP3 AT5G15640 ACA2 AT5G18470 AT1G48860 AT3G47540 HCD1 CYP83B1 AT3G55470 LTP2 4CL5 GAD4 COBL8 AT3G25610 AT4G12070 AT1G26380

Collection: Literature
